Pathway: putrescine degradation
Organism: Escherichia fergusonii (strain ATCC 35469 / DSM 13698 / CCUG 18766 / IAM 14443 / JCM 21226 / LMG 7866 / NBRC 102419 / NCTC 12128 / CDC 0568-73)

Class: Amine and polyamine degradation

Sub-pathway: 4-aminobutanal from putrescine (transaminase route)
Step 1 of 1: Putrescine aminotransferase, gene patA (EFER_3025), UniProt B7LQF8, EC 2.6.1.82, 2.6.1.29
  an alkane-alpha,omega-diamine + 2-oxoglutarate => an omega-aminoaldehyde + L-glutamate [RHEA:18217]
  putrescine + 2-oxoglutarate => 1-pyrroline + L-glutamate + H2O [RHEA:12268]
  cadaverine + 2-oxoglutarate => 5-aminopentanal + L-glutamate [RHEA:61624]
  Cofactors: pyridoxal 5'-phosphate
  Evidence for the pathway: by sequence model

Sub-pathway: 4-aminobutanoate from 4-aminobutanal
Step 1 of 1: Gamma-aminobutyraldehyde dehydrogenase, gene patD (EFER_1518), UniProt B7LR95, EC 1.2.1.19, 1.2.1.-
  4-aminobutanal + NAD(+) + H2O => 4-aminobutanoate + NADH + 2 H(+) [RHEA:19105]
  5-aminopentanal + NAD(+) + H2O => 5-aminopentanoate + NADH + 2 H(+) [RHEA:61632]
  Function: Catalyzes the oxidation 4-aminobutanal (gamma-aminobutyraldehyde) to 4-aminobutanoate (gamma-aminobutyrate or GABA). This is the second step in one of two pathways for putrescine degradation, where putrescine is converted into 4-aminobutanoate via 4-aminobutanal. Also functions as a 5-aminopentanal dehydrogenase in a a L-lysine degradation pathway to succinate that proceeds via cadaverine, glutarate and L-2-hydroxyglutarate.
  Evidence for the pathway: by sequence model
